Pathway figure: Pathway analysis for H3K9me3 enriched genes in baboon SVZ cells
Paper: Molecular targets of chromatin repressive mark H3K9me3 in primate progenitor cells within adult neurogenic niches. Michael R. Foret, et al. Front Genet. 2014;5:252. PMC4115620, F6
Candidate Homo sapiens genes, from OCR of the figure and alias matching: VHL, P4HB, ATM, MDM2, PTEN, ARNT, HIF1AN, COPS5, LDHA, SUMO1, EPO, VEGFA, NCK2, RICTOR, ILK, RSU1, TESK1, CDC42, MTOR, NACA, LEF1, RHO, MMP9, BMP2

Caption: Pathway analysis for H3K9me3 enriched genes in baboon SVZ cells. Top canonical pathways were predicted by Ingenuity Pathway Analysis software. The shaded focus genes (red highlight) were enriched with H3K9me3 identified by ChIP-Seq analysis. The node shape reflects the role of each element in the pathway and the direction and arrowhead shapes of each edge represent different types of interactions (see the key at Figure ). Representative signaling pathways involve AKT, c-JUN, CREB, MDM2, p300, PTEN, PP2A induced by either hypoxia or growth factors are illustrated (A,B).
